Equation: [(2->1)-beta-D-fructosyl](n) + sucrose = [(2->1)-beta-D-fructosyl](n+1) + D-glucose
Left side:
- [(2->1)-beta-D-fructosyl](n): POLYMER:10036; formula H2O(C6H10O5)n, charge (0)(0)n; polymer of CHEBI:29084
- sucrose: CHEBI:17992; formula C12H22O11, charge 0; SMILES OC[C@H]1O[C@@](CO)(O[C@H]2O[C@H](CO)[C@@H](O)[C@H](O)[C@H]2O)[C@@H](O)[C@@H]1O
Right side:
- [(2->1)-beta-D-fructosyl](n+1): POLYMER:14296; formula H2O(C6H10O5)n+1, charge (0)(0)n+1; polymer of CHEBI:29084
- D-glucose [D-glucopyranose]: CHEBI:4167; formula C6H12O6, charge 0; SMILES OC[C@H]1OC(O)[C@H](O)[C@@H](O)[C@@H]1O
Status: approved, chemically balanced.

Enzymes curated in Swiss-Prot (2 proteins, 2 organisms):
- Lactobacillus gasseri: inuGB (D3WYV9; experimental; PMID:20075040, PMID:23645191)
- Lactobacillus johnsonii (strain CNCM I-12250 / La1 / NCC 533): inuJ (Q74K42; experimental; PMID:18408060, PMID:21801732)

Literature: PMID:14886320, PMID:13260192, PMID:14935737

Enzyme classification: EC 2.4.1.9, inulosucrase
Gene Ontology function: GO:0047725 inulosucrase activity
Cross-references: MetaCyc RXN-15518; KEGG R04194
Rhea entry RHEA:15745.
